Curated chemical-gene interactions, Comparative Toxicogenomics Database (part 17 of 37)
Organism: Homo sapiens

- [NOG protein co-treated with the compound co-treated with dorsomorphin co-treated with 4-(5-benzo(1,3)dioxol-5-yl-4-pyridin-2-yl-1H-imidazol-2-yl)benzamide] results in increased expression of FOXQ1 mRNA (PMID 27188386)
- [NOG protein co-treated with the compound co-treated with dorsomorphin co-treated with 4-(5-benzo(1,3)dioxol-5-yl-4-pyridin-2-yl-1H-imidazol-2-yl)benzamide] results in increased expression of FPGT mRNA (PMID 27188386)
- [NOG protein co-treated with the compound co-treated with dorsomorphin co-treated with 4-(5-benzo(1,3)dioxol-5-yl-4-pyridin-2-yl-1H-imidazol-2-yl)benzamide] results in increased expression of FRAS1 mRNA (PMID 27188386)
- [NOG protein co-treated with the compound co-treated with dorsomorphin co-treated with 4-(5-benzo(1,3)dioxol-5-yl-4-pyridin-2-yl-1H-imidazol-2-yl)benzamide] results in increased expression of FREM1 mRNA (PMID 27188386)
- [NOG protein co-treated with the compound co-treated with dorsomorphin co-treated with 4-(5-benzo(1,3)dioxol-5-yl-4-pyridin-2-yl-1H-imidazol-2-yl)benzamide] results in increased expression of FREM2 mRNA (PMID 27188386)
- [NOG protein co-treated with the compound co-treated with dorsomorphin co-treated with 4-(5-benzo(1,3)dioxol-5-yl-4-pyridin-2-yl-1H-imidazol-2-yl)benzamide] results in increased expression of FRMD3 mRNA (PMID 27188386)
- [NOG protein co-treated with the compound co-treated with dorsomorphin co-treated with 4-(5-benzo(1,3)dioxol-5-yl-4-pyridin-2-yl-1H-imidazol-2-yl)benzamide] results in decreased expression of FRMD5 mRNA (PMID 27188386)
- [NOG protein co-treated with the compound co-treated with dorsomorphin co-treated with 4-(5-benzo(1,3)dioxol-5-yl-4-pyridin-2-yl-1H-imidazol-2-yl)benzamide] results in decreased expression of FRZB mRNA (PMID 27188386)
- [NOG protein co-treated with the compound co-treated with dorsomorphin co-treated with 4-(5-benzo(1,3)dioxol-5-yl-4-pyridin-2-yl-1H-imidazol-2-yl)benzamide] results in decreased expression of FSD1L mRNA (PMID 27188386)
- [Hydralazine co-treated with the compound] results in increased expression of FST mRNA (PMID 17183730)
- [NOG protein co-treated with the compound co-treated with dorsomorphin co-treated with 4-(5-benzo(1,3)dioxol-5-yl-4-pyridin-2-yl-1H-imidazol-2-yl)benzamide] results in decreased expression of FST mRNA (PMID 27188386)
- [Hydralazine co-treated with the compound] results in increased expression of FSTL5 mRNA (PMID 17183730)
- [Hydralazine co-treated with the compound] results in increased expression of FTH1 mRNA (PMID 17183730)
- [Hydralazine co-treated with the compound] results in increased expression of FTHL17 mRNA (PMID 17183730)
- [NOG protein co-treated with the compound co-treated with dorsomorphin co-treated with 4-(5-benzo(1,3)dioxol-5-yl-4-pyridin-2-yl-1H-imidazol-2-yl)benzamide] results in decreased expression of FUBP1 mRNA (PMID 27188386)
- [NOG protein co-treated with the compound co-treated with dorsomorphin co-treated with 4-(5-benzo(1,3)dioxol-5-yl-4-pyridin-2-yl-1H-imidazol-2-yl)benzamide] results in increased expression of FUT4 mRNA (PMID 27188386)
- [NOG protein co-treated with the compound co-treated with dorsomorphin co-treated with 4-(5-benzo(1,3)dioxol-5-yl-4-pyridin-2-yl-1H-imidazol-2-yl)benzamide] results in decreased expression of FXR1 mRNA (PMID 27188386)
- [Hydralazine co-treated with the compound] results in increased expression of FXYD5 mRNA (PMID 17183730)
- [NOG protein co-treated with the compound co-treated with dorsomorphin co-treated with 4-(5-benzo(1,3)dioxol-5-yl-4-pyridin-2-yl-1H-imidazol-2-yl)benzamide] results in increased expression of FXYD5 mRNA (PMID 27188386)
- [NOG protein co-treated with the compound co-treated with dorsomorphin co-treated with 4-(5-benzo(1,3)dioxol-5-yl-4-pyridin-2-yl-1H-imidazol-2-yl)benzamide] results in decreased expression of FYB2 mRNA (PMID 27188386)
- [NOG protein co-treated with the compound co-treated with dorsomorphin co-treated with 4-(5-benzo(1,3)dioxol-5-yl-4-pyridin-2-yl-1H-imidazol-2-yl)benzamide] results in increased expression of FYN mRNA (PMID 27188386)
- [NOG protein co-treated with the compound co-treated with dorsomorphin co-treated with 4-(5-benzo(1,3)dioxol-5-yl-4-pyridin-2-yl-1H-imidazol-2-yl)benzamide] results in increased expression of FZD1 mRNA (PMID 27188386)
- [NOG protein co-treated with the compound co-treated with dorsomorphin co-treated with 4-(5-benzo(1,3)dioxol-5-yl-4-pyridin-2-yl-1H-imidazol-2-yl)benzamide] results in increased expression of FZD10 mRNA (PMID 27188386)
- [NOG protein co-treated with the compound co-treated with dorsomorphin co-treated with 4-(5-benzo(1,3)dioxol-5-yl-4-pyridin-2-yl-1H-imidazol-2-yl)benzamide] results in decreased expression of FZD2 mRNA (PMID 27188386)
- [NOG protein co-treated with the compound co-treated with dorsomorphin co-treated with 4-(5-benzo(1,3)dioxol-5-yl-4-pyridin-2-yl-1H-imidazol-2-yl)benzamide] results in decreased expression of FZD3 mRNA (PMID 27188386)
- [NOG protein co-treated with the compound co-treated with dorsomorphin co-treated with 4-(5-benzo(1,3)dioxol-5-yl-4-pyridin-2-yl-1H-imidazol-2-yl)benzamide] results in decreased expression of FZD5 mRNA (PMID 27188386)
- [NOG protein co-treated with the compound co-treated with dorsomorphin co-treated with 4-(5-benzo(1,3)dioxol-5-yl-4-pyridin-2-yl-1H-imidazol-2-yl)benzamide] results in decreased expression of FZD8 mRNA (PMID 27188386)
- [NOG protein co-treated with the compound co-treated with dorsomorphin co-treated with 4-(5-benzo(1,3)dioxol-5-yl-4-pyridin-2-yl-1H-imidazol-2-yl)benzamide] results in increased expression of G0S2 mRNA (PMID 27188386)
- [Hydralazine co-treated with the compound] results in increased expression of GABARAP mRNA (PMID 17183730)
- [NOG protein co-treated with the compound co-treated with dorsomorphin co-treated with 4-(5-benzo(1,3)dioxol-5-yl-4-pyridin-2-yl-1H-imidazol-2-yl)benzamide] results in increased expression of GABBR2 mRNA (PMID 27188386)
- [NOG protein co-treated with the compound co-treated with dorsomorphin co-treated with 4-(5-benzo(1,3)dioxol-5-yl-4-pyridin-2-yl-1H-imidazol-2-yl)benzamide] results in increased expression of GABRA2 mRNA (PMID 27188386)
- [NOG protein co-treated with the compound co-treated with dorsomorphin co-treated with 4-(5-benzo(1,3)dioxol-5-yl-4-pyridin-2-yl-1H-imidazol-2-yl)benzamide] results in increased expression of GABRA5 mRNA (PMID 27188386)
- [NOG protein co-treated with the compound co-treated with dorsomorphin co-treated with 4-(5-benzo(1,3)dioxol-5-yl-4-pyridin-2-yl-1H-imidazol-2-yl)benzamide] results in increased expression of GABRB1 mRNA (PMID 27188386)
- [NOG protein co-treated with the compound co-treated with dorsomorphin co-treated with 4-(5-benzo(1,3)dioxol-5-yl-4-pyridin-2-yl-1H-imidazol-2-yl)benzamide] results in increased expression of GABRB2 mRNA (PMID 27188386)
- [NOG protein co-treated with the compound co-treated with dorsomorphin co-treated with 4-(5-benzo(1,3)dioxol-5-yl-4-pyridin-2-yl-1H-imidazol-2-yl)benzamide] results in increased expression of GABRB3 mRNA (PMID 27188386)
- [NOG protein co-treated with the compound co-treated with dorsomorphin co-treated with 4-(5-benzo(1,3)dioxol-5-yl-4-pyridin-2-yl-1H-imidazol-2-yl)benzamide] results in increased expression of GABRG2 mRNA (PMID 27188386)
- [NOG protein co-treated with the compound co-treated with dorsomorphin co-treated with 4-(5-benzo(1,3)dioxol-5-yl-4-pyridin-2-yl-1H-imidazol-2-yl)benzamide] results in increased expression of GABRP mRNA (PMID 27188386)
- [NOG protein co-treated with the compound co-treated with dorsomorphin co-treated with 4-(5-benzo(1,3)dioxol-5-yl-4-pyridin-2-yl-1H-imidazol-2-yl)benzamide] results in decreased expression of GAD2 mRNA (PMID 27188386)
- [NOG protein co-treated with the compound co-treated with dorsomorphin co-treated with 4-(5-benzo(1,3)dioxol-5-yl-4-pyridin-2-yl-1H-imidazol-2-yl)benzamide] results in increased expression of GADD45A mRNA (PMID 27188386)
- [NOG protein co-treated with the compound co-treated with dorsomorphin co-treated with 4-(5-benzo(1,3)dioxol-5-yl-4-pyridin-2-yl-1H-imidazol-2-yl)benzamide] results in increased expression of GALE mRNA (PMID 27188386)
- [NOG protein co-treated with the compound co-treated with dorsomorphin co-treated with 4-(5-benzo(1,3)dioxol-5-yl-4-pyridin-2-yl-1H-imidazol-2-yl)benzamide] results in decreased expression of GALNT10 mRNA (PMID 27188386)
- [NOG protein co-treated with the compound co-treated with dorsomorphin co-treated with 4-(5-benzo(1,3)dioxol-5-yl-4-pyridin-2-yl-1H-imidazol-2-yl)benzamide] results in increased expression of GALNT13 mRNA (PMID 27188386)
- [NOG protein co-treated with the compound co-treated with dorsomorphin co-treated with 4-(5-benzo(1,3)dioxol-5-yl-4-pyridin-2-yl-1H-imidazol-2-yl)benzamide] results in decreased expression of GALNT17 mRNA (PMID 27188386)
- [NOG protein co-treated with the compound co-treated with dorsomorphin co-treated with 4-(5-benzo(1,3)dioxol-5-yl-4-pyridin-2-yl-1H-imidazol-2-yl)benzamide] results in increased expression of GALNT18 mRNA (PMID 27188386)
- [NOG protein co-treated with the compound co-treated with dorsomorphin co-treated with 4-(5-benzo(1,3)dioxol-5-yl-4-pyridin-2-yl-1H-imidazol-2-yl)benzamide] results in increased expression of GALNT2 mRNA (PMID 27188386)
- [NOG protein co-treated with the compound co-treated with dorsomorphin co-treated with 4-(5-benzo(1,3)dioxol-5-yl-4-pyridin-2-yl-1H-imidazol-2-yl)benzamide] results in increased expression of GALNT3 mRNA (PMID 27188386)
- [Hydralazine co-treated with the compound] results in increased expression of GALNT7 mRNA (PMID 17183730)
- [Hydralazine co-treated with the compound] results in increased expression of GALP mRNA (PMID 17183730)
- [Hydralazine co-treated with the compound] results in increased expression of GAMT mRNA (PMID 17183730)
- [Hydralazine co-treated with the compound] results in increased expression of GANAB mRNA (PMID 17183730)
- [NOG protein co-treated with the compound co-treated with dorsomorphin co-treated with 4-(5-benzo(1,3)dioxol-5-yl-4-pyridin-2-yl-1H-imidazol-2-yl)benzamide] results in increased expression of GAP43 mRNA (PMID 27188386)
- [NOG protein co-treated with the compound co-treated with dorsomorphin co-treated with 4-(5-benzo(1,3)dioxol-5-yl-4-pyridin-2-yl-1H-imidazol-2-yl)benzamide] results in decreased expression of GARIN1B mRNA (PMID 27188386)
- [NOG protein co-treated with the compound co-treated with dorsomorphin co-treated with 4-(5-benzo(1,3)dioxol-5-yl-4-pyridin-2-yl-1H-imidazol-2-yl)benzamide] results in increased expression of GAS2 mRNA (PMID 27188386)
- [NOG protein co-treated with the compound co-treated with dorsomorphin co-treated with 4-(5-benzo(1,3)dioxol-5-yl-4-pyridin-2-yl-1H-imidazol-2-yl)benzamide] results in increased expression of GAS5 mRNA (PMID 27188386)
- [NOG protein co-treated with the compound co-treated with dorsomorphin co-treated with 4-(5-benzo(1,3)dioxol-5-yl-4-pyridin-2-yl-1H-imidazol-2-yl)benzamide] results in increased expression of GAS7 mRNA (PMID 27188386)
- [NOG protein co-treated with the compound co-treated with dorsomorphin co-treated with 4-(5-benzo(1,3)dioxol-5-yl-4-pyridin-2-yl-1H-imidazol-2-yl)benzamide] results in increased expression of GATA2 mRNA (PMID 27188386)
- [NOG protein co-treated with the compound co-treated with dorsomorphin co-treated with 4-(5-benzo(1,3)dioxol-5-yl-4-pyridin-2-yl-1H-imidazol-2-yl)benzamide] results in increased expression of GATA3 mRNA (PMID 27188386)
- [NOG protein co-treated with the compound co-treated with dorsomorphin co-treated with 4-(5-benzo(1,3)dioxol-5-yl-4-pyridin-2-yl-1H-imidazol-2-yl)benzamide] results in increased expression of GATA5 mRNA (PMID 27188386)
- [NOG protein co-treated with the compound co-treated with dorsomorphin co-treated with 4-(5-benzo(1,3)dioxol-5-yl-4-pyridin-2-yl-1H-imidazol-2-yl)benzamide] results in increased expression of GATA6 mRNA (PMID 27188386)
- [NOG protein co-treated with the compound co-treated with dorsomorphin co-treated with 4-(5-benzo(1,3)dioxol-5-yl-4-pyridin-2-yl-1H-imidazol-2-yl)benzamide] results in decreased expression of GATAD2B mRNA (PMID 27188386)
- [Hydralazine co-treated with the compound] results in increased expression of GATD3 mRNA (PMID 17183730)
- [NOG protein co-treated with the compound co-treated with dorsomorphin co-treated with 4-(5-benzo(1,3)dioxol-5-yl-4-pyridin-2-yl-1H-imidazol-2-yl)benzamide] results in increased expression of GBX2 mRNA (PMID 27188386)
- [NOG protein co-treated with the compound co-treated with dorsomorphin co-treated with 4-(5-benzo(1,3)dioxol-5-yl-4-pyridin-2-yl-1H-imidazol-2-yl)benzamide] results in increased expression of GCH1 mRNA (PMID 27188386)
- [NOG protein co-treated with the compound co-treated with dorsomorphin co-treated with 4-(5-benzo(1,3)dioxol-5-yl-4-pyridin-2-yl-1H-imidazol-2-yl)benzamide] results in increased expression of GCHFR mRNA (PMID 27188386)
- [NOG protein co-treated with the compound co-treated with dorsomorphin co-treated with 4-(5-benzo(1,3)dioxol-5-yl-4-pyridin-2-yl-1H-imidazol-2-yl)benzamide] results in increased expression of GCLM mRNA (PMID 27188386)
- the compound inhibits the reaction [Colforsin results in increased expression of GCM1 mRNA] (PMID 37385477)
- [NOG protein co-treated with the compound co-treated with dorsomorphin co-treated with 4-(5-benzo(1,3)dioxol-5-yl-4-pyridin-2-yl-1H-imidazol-2-yl)benzamide] results in decreased expression of GCNT1 mRNA (PMID 27188386)
- [Hydralazine co-treated with the compound] results in increased expression of GCOM1 mRNA (PMID 17183730)
- [NOG protein co-treated with the compound co-treated with dorsomorphin co-treated with 4-(5-benzo(1,3)dioxol-5-yl-4-pyridin-2-yl-1H-imidazol-2-yl)benzamide] results in increased expression of GCOM1 mRNA (PMID 27188386)
- [Hydralazine co-treated with the compound] results in increased expression of GCSAML mRNA (PMID 17183730)
- [NOG protein co-treated with the compound co-treated with dorsomorphin co-treated with 4-(5-benzo(1,3)dioxol-5-yl-4-pyridin-2-yl-1H-imidazol-2-yl)benzamide] results in increased expression of GDAP1 mRNA (PMID 27188386)
- [NOG protein co-treated with the compound co-treated with dorsomorphin co-treated with 4-(5-benzo(1,3)dioxol-5-yl-4-pyridin-2-yl-1H-imidazol-2-yl)benzamide] results in increased expression of GDF10 mRNA (PMID 27188386)
- [NOG protein co-treated with the compound co-treated with dorsomorphin co-treated with 4-(5-benzo(1,3)dioxol-5-yl-4-pyridin-2-yl-1H-imidazol-2-yl)benzamide] results in increased expression of GFOD1 mRNA (PMID 27188386)
- [NOG protein co-treated with the compound co-treated with dorsomorphin co-treated with 4-(5-benzo(1,3)dioxol-5-yl-4-pyridin-2-yl-1H-imidazol-2-yl)benzamide] results in decreased expression of GFOD3P mRNA (PMID 27188386)
- [NOG protein co-treated with the compound co-treated with dorsomorphin co-treated with 4-(5-benzo(1,3)dioxol-5-yl-4-pyridin-2-yl-1H-imidazol-2-yl)benzamide] results in increased expression of GFRA1 mRNA (PMID 27188386)
- [Hydralazine co-treated with the compound] results in increased expression of GFRA2 mRNA (PMID 17183730)
- [NOG protein co-treated with the compound co-treated with dorsomorphin co-treated with 4-(5-benzo(1,3)dioxol-5-yl-4-pyridin-2-yl-1H-imidazol-2-yl)benzamide] results in increased expression of GFRA2 mRNA (PMID 27188386)
- [Hydralazine co-treated with the compound] results in increased expression of GFRA3 mRNA (PMID 17183730)
- [NOG protein co-treated with the compound co-treated with dorsomorphin co-treated with 4-(5-benzo(1,3)dioxol-5-yl-4-pyridin-2-yl-1H-imidazol-2-yl)benzamide] results in increased expression of GFRA3 mRNA (PMID 27188386)
- [NOG protein co-treated with the compound co-treated with dorsomorphin co-treated with 4-(5-benzo(1,3)dioxol-5-yl-4-pyridin-2-yl-1H-imidazol-2-yl)benzamide] results in increased expression of GFUS mRNA (PMID 27188386)
- [NOG protein co-treated with the compound co-treated with dorsomorphin co-treated with 4-(5-benzo(1,3)dioxol-5-yl-4-pyridin-2-yl-1H-imidazol-2-yl)benzamide] results in decreased expression of GGA2 mRNA (PMID 27188386)
- [NOG protein co-treated with the compound co-treated with dorsomorphin co-treated with 4-(5-benzo(1,3)dioxol-5-yl-4-pyridin-2-yl-1H-imidazol-2-yl)benzamide] results in increased expression of GGTA1 mRNA (PMID 27188386)
- [NOG protein co-treated with the compound co-treated with dorsomorphin co-treated with 4-(5-benzo(1,3)dioxol-5-yl-4-pyridin-2-yl-1H-imidazol-2-yl)benzamide] results in increased expression of GHET1 mRNA (PMID 27188386)
- [NOG protein co-treated with the compound co-treated with dorsomorphin co-treated with 4-(5-benzo(1,3)dioxol-5-yl-4-pyridin-2-yl-1H-imidazol-2-yl)benzamide] results in increased expression of GHR mRNA (PMID 27188386)
- [NOG protein co-treated with the compound co-treated with dorsomorphin co-treated with 4-(5-benzo(1,3)dioxol-5-yl-4-pyridin-2-yl-1H-imidazol-2-yl)benzamide] results in decreased expression of GIT2 mRNA (PMID 27188386)
- the compound inhibits the reaction [Colforsin results in decreased expression of GJA1 mRNA] (PMID 37385477)
- [NOG protein co-treated with the compound co-treated with dorsomorphin co-treated with 4-(5-benzo(1,3)dioxol-5-yl-4-pyridin-2-yl-1H-imidazol-2-yl)benzamide] results in increased expression of GJA3 mRNA (PMID 27188386)
- [NOG protein co-treated with the compound co-treated with dorsomorphin co-treated with 4-(5-benzo(1,3)dioxol-5-yl-4-pyridin-2-yl-1H-imidazol-2-yl)benzamide] results in increased expression of GJB2 mRNA (PMID 27188386)
- [NOG protein co-treated with the compound co-treated with dorsomorphin co-treated with 4-(5-benzo(1,3)dioxol-5-yl-4-pyridin-2-yl-1H-imidazol-2-yl)benzamide] results in decreased expression of GJC1 mRNA (PMID 27188386)
- [Hydralazine co-treated with the compound] results in increased expression of GJD4 mRNA (PMID 17183730)
- [NOG protein co-treated with the compound co-treated with dorsomorphin co-treated with 4-(5-benzo(1,3)dioxol-5-yl-4-pyridin-2-yl-1H-imidazol-2-yl)benzamide] results in increased expression of GK mRNA (PMID 27188386)
- [NOG protein co-treated with the compound co-treated with dorsomorphin co-treated with 4-(5-benzo(1,3)dioxol-5-yl-4-pyridin-2-yl-1H-imidazol-2-yl)benzamide] results in decreased expression of GK5 mRNA (PMID 27188386)
- [NOG protein co-treated with the compound co-treated with dorsomorphin co-treated with 4-(5-benzo(1,3)dioxol-5-yl-4-pyridin-2-yl-1H-imidazol-2-yl)benzamide] results in decreased expression of GKAP1 mRNA (PMID 27188386)
- [Hydralazine co-treated with the compound] results in increased expression of GLA mRNA (PMID 17183730)
- [NOG protein co-treated with the compound co-treated with dorsomorphin co-treated with 4-(5-benzo(1,3)dioxol-5-yl-4-pyridin-2-yl-1H-imidazol-2-yl)benzamide] results in increased expression of GLB1L3 mRNA (PMID 27188386)
- [NOG protein co-treated with the compound co-treated with dorsomorphin co-treated with 4-(5-benzo(1,3)dioxol-5-yl-4-pyridin-2-yl-1H-imidazol-2-yl)benzamide] results in decreased expression of GLCCI1 mRNA (PMID 27188386)
- [NOG protein co-treated with the compound co-treated with dorsomorphin co-treated with 4-(5-benzo(1,3)dioxol-5-yl-4-pyridin-2-yl-1H-imidazol-2-yl)benzamide] results in decreased expression of GLI2 mRNA (PMID 27188386)
- [NOG protein co-treated with the compound co-treated with dorsomorphin co-treated with 4-(5-benzo(1,3)dioxol-5-yl-4-pyridin-2-yl-1H-imidazol-2-yl)benzamide] results in increased expression of GLIPR1 mRNA (PMID 27188386)
- [NOG protein co-treated with the compound co-treated with dorsomorphin co-treated with 4-(5-benzo(1,3)dioxol-5-yl-4-pyridin-2-yl-1H-imidazol-2-yl)benzamide] results in increased expression of GLIPR2 mRNA (PMID 27188386)
- [NOG protein co-treated with the compound co-treated with dorsomorphin co-treated with 4-(5-benzo(1,3)dioxol-5-yl-4-pyridin-2-yl-1H-imidazol-2-yl)benzamide] results in decreased expression of GLIS2 mRNA (PMID 27188386)
- [NOG protein co-treated with the compound co-treated with dorsomorphin co-treated with 4-(5-benzo(1,3)dioxol-5-yl-4-pyridin-2-yl-1H-imidazol-2-yl)benzamide] results in decreased expression of GLIS3 mRNA (PMID 27188386)
- [NOG protein co-treated with the compound co-treated with dorsomorphin co-treated with 4-(5-benzo(1,3)dioxol-5-yl-4-pyridin-2-yl-1H-imidazol-2-yl)benzamide] results in decreased expression of GLMP mRNA (PMID 27188386)
- [NOG protein co-treated with the compound co-treated with dorsomorphin co-treated with 4-(5-benzo(1,3)dioxol-5-yl-4-pyridin-2-yl-1H-imidazol-2-yl)benzamide] results in increased expression of GLRX mRNA (PMID 27188386)
- [NOG protein co-treated with the compound co-treated with dorsomorphin co-treated with 4-(5-benzo(1,3)dioxol-5-yl-4-pyridin-2-yl-1H-imidazol-2-yl)benzamide] results in increased expression of GLRX2 mRNA (PMID 27188386)
- [NOG protein co-treated with the compound co-treated with dorsomorphin co-treated with 4-(5-benzo(1,3)dioxol-5-yl-4-pyridin-2-yl-1H-imidazol-2-yl)benzamide] results in increased expression of GLS mRNA (PMID 27188386)
- [NOG protein co-treated with the compound co-treated with dorsomorphin co-treated with 4-(5-benzo(1,3)dioxol-5-yl-4-pyridin-2-yl-1H-imidazol-2-yl)benzamide] results in decreased expression of GLT1D1 mRNA (PMID 27188386)
- [NOG protein co-treated with the compound co-treated with dorsomorphin co-treated with 4-(5-benzo(1,3)dioxol-5-yl-4-pyridin-2-yl-1H-imidazol-2-yl)benzamide] results in increased expression of GLT8D2 mRNA (PMID 27188386)
- [NOG protein co-treated with the compound co-treated with dorsomorphin co-treated with 4-(5-benzo(1,3)dioxol-5-yl-4-pyridin-2-yl-1H-imidazol-2-yl)benzamide] results in decreased expression of GLUD2 mRNA (PMID 27188386)
- [NOG protein co-treated with the compound co-treated with dorsomorphin co-treated with 4-(5-benzo(1,3)dioxol-5-yl-4-pyridin-2-yl-1H-imidazol-2-yl)benzamide] results in increased expression of GM2A mRNA (PMID 27188386)
- [NOG protein co-treated with the compound co-treated with dorsomorphin co-treated with 4-(5-benzo(1,3)dioxol-5-yl-4-pyridin-2-yl-1H-imidazol-2-yl)benzamide] results in increased expression of GMDS mRNA (PMID 27188386)
- [NOG protein co-treated with the compound co-treated with dorsomorphin co-treated with 4-(5-benzo(1,3)dioxol-5-yl-4-pyridin-2-yl-1H-imidazol-2-yl)benzamide] results in increased expression of GMFG mRNA (PMID 27188386)
- [NOG protein co-treated with the compound co-treated with dorsomorphin co-treated with 4-(5-benzo(1,3)dioxol-5-yl-4-pyridin-2-yl-1H-imidazol-2-yl)benzamide] results in increased expression of GNAS mRNA (PMID 27188386)
- [NOG protein co-treated with the compound co-treated with dorsomorphin co-treated with 4-(5-benzo(1,3)dioxol-5-yl-4-pyridin-2-yl-1H-imidazol-2-yl)benzamide] results in decreased expression of GNAS-AS1 mRNA (PMID 27188386)
- [NOG protein co-treated with the compound co-treated with dorsomorphin co-treated with 4-(5-benzo(1,3)dioxol-5-yl-4-pyridin-2-yl-1H-imidazol-2-yl)benzamide] results in increased expression of GNG11 mRNA (PMID 27188386)
- [NOG protein co-treated with the compound co-treated with dorsomorphin co-treated with 4-(5-benzo(1,3)dioxol-5-yl-4-pyridin-2-yl-1H-imidazol-2-yl)benzamide] results in increased expression of GNG4 mRNA (PMID 27188386)
- [Hydralazine co-treated with the compound] results in increased expression of GNPAT mRNA (PMID 17183730)
- [NOG protein co-treated with the compound co-treated with dorsomorphin co-treated with 4-(5-benzo(1,3)dioxol-5-yl-4-pyridin-2-yl-1H-imidazol-2-yl)benzamide] results in decreased expression of GOLGA1 mRNA (PMID 27188386)
- [Hydralazine co-treated with the compound] results in increased expression of GOLGB1 mRNA (PMID 17183730)
- [Hydralazine co-treated with the compound] results in increased expression of GOLM2 mRNA (PMID 17183730)
- [NOG protein co-treated with the compound co-treated with dorsomorphin co-treated with 4-(5-benzo(1,3)dioxol-5-yl-4-pyridin-2-yl-1H-imidazol-2-yl)benzamide] results in decreased expression of GOSR2 mRNA (PMID 27188386)
- [Hydralazine co-treated with the compound] results in increased expression of GP2 mRNA (PMID 17183730)
- [Hydralazine co-treated with the compound] results in decreased expression of GPAA1 mRNA (PMID 17183730)
- [NOG protein co-treated with the compound co-treated with dorsomorphin co-treated with 4-(5-benzo(1,3)dioxol-5-yl-4-pyridin-2-yl-1H-imidazol-2-yl)benzamide] results in decreased expression of GPALPP1 mRNA (PMID 27188386)
- [NOG protein co-treated with the compound co-treated with dorsomorphin co-treated with 4-(5-benzo(1,3)dioxol-5-yl-4-pyridin-2-yl-1H-imidazol-2-yl)benzamide] results in increased expression of GPATCH4 mRNA (PMID 27188386)
- [Hydralazine co-treated with the compound] results in increased expression of GPBP1L1 mRNA (PMID 17183730)
- [NOG protein co-treated with the compound co-treated with dorsomorphin co-treated with 4-(5-benzo(1,3)dioxol-5-yl-4-pyridin-2-yl-1H-imidazol-2-yl)benzamide] results in decreased expression of GPC3 mRNA (PMID 27188386)
- [NOG protein co-treated with the compound co-treated with dorsomorphin co-treated with 4-(5-benzo(1,3)dioxol-5-yl-4-pyridin-2-yl-1H-imidazol-2-yl)benzamide] results in increased expression of GPC5 mRNA (PMID 27188386)
- [NOG protein co-treated with the compound co-treated with dorsomorphin co-treated with 4-(5-benzo(1,3)dioxol-5-yl-4-pyridin-2-yl-1H-imidazol-2-yl)benzamide] results in decreased expression of GPC6 mRNA (PMID 27188386)
- [NOG protein co-treated with the compound co-treated with dorsomorphin co-treated with 4-(5-benzo(1,3)dioxol-5-yl-4-pyridin-2-yl-1H-imidazol-2-yl)benzamide] results in increased expression of GPD1L mRNA (PMID 27188386)
- [NOG protein co-treated with the compound co-treated with dorsomorphin co-treated with 4-(5-benzo(1,3)dioxol-5-yl-4-pyridin-2-yl-1H-imidazol-2-yl)benzamide] results in decreased expression of GPLD1 mRNA (PMID 27188386)
- [NOG protein co-treated with the compound co-treated with dorsomorphin co-treated with 4-(5-benzo(1,3)dioxol-5-yl-4-pyridin-2-yl-1H-imidazol-2-yl)benzamide] results in increased expression of GPM6A mRNA (PMID 27188386)
- [NOG protein co-treated with the compound co-treated with dorsomorphin co-treated with 4-(5-benzo(1,3)dioxol-5-yl-4-pyridin-2-yl-1H-imidazol-2-yl)benzamide] results in increased expression of GPM6B mRNA (PMID 27188386)
- [NOG protein co-treated with the compound co-treated with dorsomorphin co-treated with 4-(5-benzo(1,3)dioxol-5-yl-4-pyridin-2-yl-1H-imidazol-2-yl)benzamide] results in decreased expression of GPR153 mRNA (PMID 27188386)
- [NOG protein co-treated with the compound co-treated with dorsomorphin co-treated with 4-(5-benzo(1,3)dioxol-5-yl-4-pyridin-2-yl-1H-imidazol-2-yl)benzamide] results in increased expression of GPR155 mRNA (PMID 27188386)
- [NOG protein co-treated with the compound co-treated with dorsomorphin co-treated with 4-(5-benzo(1,3)dioxol-5-yl-4-pyridin-2-yl-1H-imidazol-2-yl)benzamide] results in increased expression of GPR158 mRNA (PMID 27188386)
- [NOG protein co-treated with the compound co-treated with dorsomorphin co-treated with 4-(5-benzo(1,3)dioxol-5-yl-4-pyridin-2-yl-1H-imidazol-2-yl)benzamide] results in increased expression of GPR160 mRNA (PMID 27188386)
- [NOG protein co-treated with the compound co-treated with dorsomorphin co-treated with 4-(5-benzo(1,3)dioxol-5-yl-4-pyridin-2-yl-1H-imidazol-2-yl)benzamide] results in decreased expression of GPR27 mRNA (PMID 27188386)
- [NOG protein co-treated with the compound co-treated with dorsomorphin co-treated with 4-(5-benzo(1,3)dioxol-5-yl-4-pyridin-2-yl-1H-imidazol-2-yl)benzamide] results in increased expression of GPR37 mRNA (PMID 27188386)
- [Hydralazine co-treated with the compound] results in increased expression of GPR83 mRNA (PMID 17183730)
- [NOG protein co-treated with the compound co-treated with dorsomorphin co-treated with 4-(5-benzo(1,3)dioxol-5-yl-4-pyridin-2-yl-1H-imidazol-2-yl)benzamide] results in increased expression of GPR85 mRNA (PMID 27188386)
- [NOG protein co-treated with the compound co-treated with dorsomorphin co-treated with 4-(5-benzo(1,3)dioxol-5-yl-4-pyridin-2-yl-1H-imidazol-2-yl)benzamide] results in decreased expression of GPRASP3 mRNA (PMID 27188386)
- [Hydralazine co-treated with the compound] results in increased expression of GPS2 mRNA (PMID 17183730)
- [NOG protein co-treated with the compound co-treated with dorsomorphin co-treated with 4-(5-benzo(1,3)dioxol-5-yl-4-pyridin-2-yl-1H-imidazol-2-yl)benzamide] results in decreased expression of GPSM1 mRNA (PMID 27188386)
- [NOG protein co-treated with the compound co-treated with dorsomorphin co-treated with 4-(5-benzo(1,3)dioxol-5-yl-4-pyridin-2-yl-1H-imidazol-2-yl)benzamide] results in increased expression of GPX3 mRNA (PMID 27188386)
- ferrostatin-1 affects the reaction [the compound results in decreased expression of GPX4 protein] (PMID 39147356)
- [NOG protein co-treated with the compound co-treated with dorsomorphin co-treated with 4-(5-benzo(1,3)dioxol-5-yl-4-pyridin-2-yl-1H-imidazol-2-yl)benzamide] results in decreased expression of GPX7 mRNA (PMID 27188386)
- [Hydralazine co-treated with the compound] results in increased expression of GRAP mRNA (PMID 17183730)
- [NOG protein co-treated with the compound co-treated with dorsomorphin co-treated with 4-(5-benzo(1,3)dioxol-5-yl-4-pyridin-2-yl-1H-imidazol-2-yl)benzamide] results in increased expression of GRB14 mRNA (PMID 27188386)
- [NOG protein co-treated with the compound co-treated with dorsomorphin co-treated with 4-(5-benzo(1,3)dioxol-5-yl-4-pyridin-2-yl-1H-imidazol-2-yl)benzamide] results in decreased expression of GREB1 mRNA (PMID 27188386)
- [NOG protein co-treated with the compound co-treated with dorsomorphin co-treated with 4-(5-benzo(1,3)dioxol-5-yl-4-pyridin-2-yl-1H-imidazol-2-yl)benzamide] results in decreased expression of GREB1L mRNA (PMID 27188386)

Compound: Valproic Acid (MeSH D014635)
